Category: frizzled
Organism: Homo sapiens
Source: Almen2009, functional category of intercellular communication
Parent category: receptor

Members (9):
- FZD1, FZD10, FZD2, FZD3, FZD5, FZD7, FZD8, FZD9, SMO